MPT5 (SGD:S000003146)
Organism: Saccharomyces cerevisiae S288C
Type: Gene Ontology causal activity model

Annotated activities:
- MPT5 has mRNA binding [high throughput direct assay: PMID 23222640]
- MPT5 acts in negative regulation of translational initiation [physical interaction: PMID 20705650]
- MPT5 acts in negative regulation of translation [direct assay: PMID 20427513]
- MPT5 acts in positive regulation of mRNA binding [mutant phenotype: PMID 22890846]
- MPT5 acts in positive regulation of nuclear-transcribed mRNA catabolic process, deadenylation-dependent decay [direct assay: PMID 16715093]
- MPT5 acts in intracellular mRNA localization (input ATP11; ends in P-body) [mutant phenotype: PMID 29297464]
- MPT5 acts in regulation of G1 to G0 transition [mutant phenotype: PMID 31141453]
- MPT5 has protein-macromolecule adaptor activity; input CAF20 [physical interaction: PMID 20705650]
- MPT5 has protein-macromolecule adaptor activity; input POP2 [physical interaction: PMID 16715093]
Other statements:
- MPT5 (located in cytoplasm) [direct assay: PMID 20498834]